Candidate Homo sapiens genes, from OCR of the figure and alias matching: HIF1A, MDM2, BAX

Caption: Modulation of cell death pathways by Chlamydia spp. Chlamydia spp. are known to employ several different strategies to modulate the host cell response to an infection. Several T3SS effector proteins are involved in either hampering the apoptotic response (CpoS) or maintaining the integrity of the inclusion (GarD). Other modulatory effects of Chlamydia spp. depend on structural components either of the inclusion (increased DAG) or of the bacteria themselves (OmpA). The mechanisms behind these events, such as the inhibition of pro-apoptotic genes as well as the induction of anti-apoptotic genes, are not known. The bacterial factors involved in these processes have yet to be identified. A rather unique approach for survival is the direct manipulation of host cell miRNAs to achieve a more permissive environment. The content of this figure revolves around the topics not covered in the previous review of Sixt (2021) and omits the bacterial factors involved in host cell lysis
Paper: Obligate intracellular bacteria and host cell death pathways—the matter of life and death. Manuela Szperlinski, et al. Cell Tissue Res. 2025 Nov 8;402(3). PMC12727909, F2
Pathway figure: Cell death pathways by Chlamydia spp
